Equation: (1R,2S)-1,2-dihydronaphthalene-1,2-diol + NAD(+) = naphthalene-1,2-diol + NADH + H(+)
Participants:
- (1R,2S)-1,2-dihydronaphthalene-1,2-diol: CHEBI:44343; formula C10H10O2, charge 0; SMILES O[C@@H]1c2ccccc2C=C[C@@H]1O
- NAD(+) [NAD(1−)]: CHEBI:57540; formula C21H26N7O14P2, charge -1; SMILES NC(=O)c1ccc[n+]([C@@H]2O[C@H](COP(=O)([O-])OP(=O)([O-])OC[C@H]3O[C@@H](n4cnc5c(N)ncnc54)[C@H](O)[C@@H]3O)[C@@H](O)[C@H]2O)c1
- naphthalene-1,2-diol: CHEBI:17435; formula C10H8O2, charge 0; SMILES Oc1ccc2ccccc2c1O
- NADH [NADH(2−)]: CHEBI:57945; formula C21H27N7O14P2, charge -2; SMILES NC(=O)C1=CN([C@@H]2O[C@H](COP(=O)([O-])OP(=O)([O-])OC[C@H]3O[C@@H](n4cnc5c(N)ncnc54)[C@H](O)[C@@H]3O)[C@@H](O)[C@H]2O)C=CC1
- H(+) [hydron]: CHEBI:15378; formula H, charge 1; SMILES [H+]
Reaction SMILES (left to right): O[C@@H]1C2=CC=CC=C2/C=C\[C@@H]1O.NC(=O)C1=CC=C[N+]([C@@H]2O[C@H](COP(=O)([O-])OP(=O)([O-])OC[C@H]3O[C@@H](N4C=NC5=C4N=CN=C5N)[C@H](O)[C@@H]3O)[C@@H](O)[C@H]2O)=C1>>OC1=C(O)C2=CC=CC=C2C=C1.NC(=O)C1=CN([C@@H]2O[C@H](COP(=O)([O-])OP(=O)([O-])OC[C@H]3O[C@@H](N4C=NC5=C4N=CN=C5N)[C@H](O)[C@@H]3O)[C@@H](O)[C@H]2O)C=CC1.[H+]
Status: approved, chemically balanced.

Enzymes curated in Swiss-Prot (3 proteins, 3 organisms):
- Pseudomonas putida (Arthrobacter siderocapsulatus): nahB (P0A169)
- Pseudomonas sp. (strain C18): doxE (P0A170)
- Ralstonia sp: nagB (O52384; by similarity)

Literature: PMID:9573207, PMID:4369091

Enzyme classification: EC 1.3.1.29, cis-1,2-dihydro-1,2-dihydroxynaphthalene dehydrogenase
Gene Ontology function: GO:0018505 cis-1,2-dihydro-1,2-dihydroxynaphthalene dehydrogenase activity
Cross-references: MetaCyc 1.3.1.29-RXN; KEGG R04115
Comment: Published in: "Selectivity studies of the benzene cis-dihydrodiol dehydrogenase enzyme from Pseudomonas putida ML2 with Vicinal diol substrates" Allen, C.C.R.; Walker, C.E.; Sharma, N.D.; Kerley, N.A.; Boyd, D.R.; Dalton, H.; Biocatal. Biotransform. 20, 257-264 (2002).
Rhea entry RHEA:11832.
